MNXR133379: aldehyde dehydrogenase [NAD(P)(+)]

Reaction: (E)-non-2-enoate (MNXM1108201) + 2 H(+) (MNXM1) + NADPH (MNXM738702) = (E)-non-2-enal (MNXM1108482) + NADP(+) (MNXM5) + H2O (WATER)
Mass and charge balanced.
Compounds:
- (E)-non-2-enoate (MNXM1108201; chebi:143908), C9H15O2, charge -1, SMILES CCCCCC/C=C/C(=O)[O-]
- H(+) (MNXM1; mnx:PROTON), H, charge 1, SMILES [H+]
- NADPH (MNXM738702; chebi:57783), C21H26N7O17P3, charge -4, SMILES NC(=O)C1=CN([C@@H]2O[C@H](COP(=O)([O-])OP(=O)([O-])OC[C@H]3O[C@@H](N4C=NC5=C4N=CN=C5N)[C@H](OP(=O)([O-])[O-])[C@@H]3O)[C@@H](O)[C@H]2O)C=CC1
- (E)-non-2-enal (MNXM1108482; chebi:142592), C9H16O, charge 0, SMILES CCCCCC/C=C/C=O
- NADP(+) (MNXM5; chebi:58349), C21H25N7O17P3, charge -3, SMILES NC(=O)C1=CC=C[N+]([C@@H]2O[C@H](COP(=O)([O-])OP(=O)([O-])OC[C@H]3O[C@@H](N4C=NC5=C4N=CN=C5N)[C@H](OP(=O)([O-])[O-])[C@@H]3O)[C@@H](O)[C@H]2O)=C1
- H2O (WATER; mnx:WATER), H2O, charge 0, SMILES [H]O[H]
EC numbers: 1.2.1.5 (aldehyde dehydrogenase [NAD(P)(+)])

The same reaction in each source database:
- Rhea 60692: (E)-non-2-enal + NADP(+) + H2O = (E)-non-2-enoate + NADPH + 2 H(+)
- SABIO-RK 7334: H2O + NADP+ + trans-2-Nonenal = H+ + NADPH + trans-2-Nonenoic acid
